MNXR183944: tRNA(Ile)-lysidine synthetase

Reaction: diphosphate (MNXM11) + 2 H(+) (MNXM1) + AMP (MNXM728294) + a lysidine34 in tRNAIle2 (MNXM732096) = L-lysine (MNXM1364268) + ATP (MNXM3) + a cytidine1402 in 16S rRNA (MNXM9714)
Mass and charge balanced.
Compounds:
- diphosphate (MNXM11; chebi:33019), HO7P2, charge -3, SMILES [H]OP(=O)([O-])OP(=O)([O-])[O-]
- H(+) (MNXM1; mnx:PROTON), H, charge 1, SMILES [H+]
- AMP (MNXM728294; chebi:456215), C10H12N5O7P, charge -2, SMILES NC1=NC=NC2=C1N=CN2[C@@H]1O[C@H](COP(=O)([O-])[O-])[C@@H](O)[C@H]1O
- a lysidine34 in tRNAIle2 (MNXM732096; metacycM:Lysidine-tRNA-Ile2), C15H23N5O12P2*2, charge -2, SMILES [*]OP(=O)([O-])OC[C@H]1O[C@@H](N2C=CC(=N)N=C2NCCCC[C@H]([NH3+])C(=O)[O-])[C@H](O)[C@@H]1OP(=O)([O-])O[*]
- L-lysine (MNXM1364268; chebi:32551), C6H15N2O2, charge 1, SMILES [NH3+]CCCC[C@H]([NH3+])C(=O)[O-]
- ATP (MNXM3; chebi:30616), C10H12N5O13P3, charge -4, SMILES NC1=NC=NC2=C1N=CN2[C@@H]1O[C@H](COP(=O)([O-])OP(=O)([O-])OP(=O)([O-])[O-])[C@@H](O)[C@H]1O
- a cytidine1402 in 16S rRNA (MNXM9714; metacycM:16S-rRNA-cytidine1402), C9H11N3O11P2*2, charge -2, SMILES [*]OP(=O)([O-])OC[C@H]1O[C@@H](N2C=CC(N)=NC2=O)[C@H](O)[C@@H]1OP(=O)([O-])O[*]
EC numbers: 6.3.4.19 (tRNA(Ile)-lysidine synthetase)

The same reaction in each source database:
- ModelSEED rxn41261: ATP + L-Lysine + 16S-rRNA-cytidine1402 = PPi + AMP + 2 H+ + Lysidine-tRNA-Ile2
